monobasic sodium phosphate (cpd26500) in ModelSEED biochemistry

Synonyms: Monosodium phosphate; NaH2PO4; Sodium phosphate monobasic; monosodium phosphate; sodium dihydrogen phosphate

MetaCyc CPD0-2432

Formed in:
- monobasic sodium phosphate [inside] <=> monobasic sodium phosphate [outside] (rxn39159)